BdlA BdlA (bdlA, PA1423); also called biofilm dispersion locus A; bdlA

Organism: Pseudomonas aeruginosa PAO1
Location: Cytoplasmic Membrane
General function: signal transduction, phosphorelay signal transduction system, chemotaxis, pathogenesis
Specific function: signal transducer activity, phosphorelay sensor kinase activity

Gene Ontology
Component: membrane
Function: signal transducer activity; phosphorelay sensor kinase activity
Process: signal transduction; phosphorelay signal transduction system; chemotaxis; pathogenesis